Caption: High levels of glucose inhibit and high levels of insulin activate glutathione synthesis via the enzyme γ-glutamylcysteine synthetase. Legend to Connection arrows with color red represent inhibition and color green represent activation. Purple hexagons represent metabolites; purple hexagons with white star represent metabolites measured with one of the metabolic profiling platforms; orange symbols represent enzymes. Red arrows upwards indicate that higher plasma concentration levels were found in the diclofenac treated group in response to oral glucose tolerance test. Abbreviations: AA, amino acid; Cys-Gly, cysteinylglycine. These figures were created by using MapEditor version 2.1.0 (GeneGo Inc, St Joseph, MI).
Paper: Metabolic Profiling of the Response to an Oral Glucose Tolerance Test Detects Subtle Metabolic Changes. Suzan Wopereis, et al. PLoS One. 2009;4(2):e4525. PMC2643463, F4
Pathway figure: Metabolic Profiling of the Response to an Oral Glucose Tolerance Test Detects Subtle Metabolic Changes
